Action potential and contractility changes in [Na(+)](i) overloaded cardiac myocytes: a simulation study (CellML model, repository ModelEngineering/ExplorerSB)

Publication: PMID 10777735

This model has been curated and is known to run in PCEnv and COR to recreate the published results. The units have been checked and are known to be consistent. The CellML model has been based on a translation of the LRd07 Matlab code which can be downloaded from the Rudy lab website. It is basically the Faber and Rudy 2000 model with the addition of a transient potassium current (Ito) and an updated Irel current.
ABSTRACT: Sodium overload of cardiac cells can accompany various pathologies and induce fatal cardiac arrhythmias. We investigate effects of elevated intracellular sodium on the cardiac action potential (AP) and on intracellular calcium using the Luo-Rudy model of a mammalian ventricular myocyte. The results are: 1) During rapid pacing, AP duration (APD) shortens in two phases, a rapid phase without Na(+) accumulation and a slower phase that depends on [Na(+)](i). 2) The rapid APD shortening is due to incomplete deactivation (accumulation) of I(Ks). 3) The slow phase is due to increased repolarizing currents I(NaK) and reverse-mode I(NaCa), secondary to elevated [Na(+)](i). 4) Na(+)-overload slows the rate of AP depolarization, allowing time for greater I(Ca(L)) activation; it also enhances reverse-mode I(NaCa). The resulting increased Ca(2+) influx triggers a greater [Ca(2+)](i) transient. 5) Reverse-mode I(NaCa) alone can trigger Ca(2+) release in a voltage and [Na(+)](i)-dependent manner. 6) During I(NaK) block, Na(+) and Ca(2+) accumulate and APD shortens due to enhanced reverse-mode I(NaCa); contribution of I(K(Na)) to APD shortening is negligible. By slowing AP depolarization (hence velocity) and shortening APD, Na(+)-overload acts to enhance inducibility of reentrant arrhythmias. Shortened APD with elevated [Ca(2+)](i) (secondary to Na(+)-overload) also predisposes the myocardium to arrhythmogenic delayed afterdepolarizations.
The complete original paper reference is cited below (but again please note that this CellML model is not the exact Faber-Rudy model, instead it is based on a translation of the LRd07 Matlab code which can be downloaded from the Rudy lab website. It is similar to the Faber and Rudy 2000 model with the addition of a transient potassium current (Ito) and an updated Irel current.):
Action potential and contractility changes in [Na(+)](i) overloaded cardiac myocytes: a simulation study, Gregory M. Faber and Yoram Rudy, 2000, Biophysical Journal, 78, 2392-2404. PubMed ID: 10777735

Component cell
  values: V = -85.1262 millivolt, R = 8314 joule per kilomole kelvin, T = 310 kelvin, F = 96485 coulomb per mole, stim_start = 10 ms, stim_end = 9e+06 ms, stim_period = 300 ms, stim_duration = 0.5 ms, stim_amplitude = -80 microA per microF
  I_st = {stim_amplitude if time >= stim_start and time <= stim_end and time - stim_start - floor((time - stim_start) / stim_period) * stim_period <= stim_duration; otherwise 0}
  dVdt = -(i_Na + i_Ca_L + i_Ca_T + i_Kr + i_Ks + i_K_Na + i_K1 + i_K_ATP + i_to + i_Kp + i_NaCa + i_p_Ca + i_Na_b + i_Ca_b + i_NaK + i_ns_Ca + I_st)
  d(V)/dtime = dVdt
Component fast_sodium_current
  values: g_Na = 16 milliS per microF
  E_Na = R * T / F * ln(Nao / Nai)
  i_Na = g_Na * m^3 * h * j * (V - E_Na)
Component fast_sodium_current_m_gate
  values: m = 0.0015133
  E0_m = V + 47.13
  alpha_m = 0.32 * E0_m / (1 - exp((-0.1) * E0_m))
  beta_m = 0.08 * exp((-V) / 11)
  d(m)/dtime = alpha_m * (1 - m) - beta_m * m
Component fast_sodium_current_h_gate
  values: h = 0.985319
  alpha_h = {0.135 * exp((80 + V) / (-6.8)) if V < -40; otherwise 0}
  beta_h = {3.56 * exp(0.079 * V) + 310000 * exp(0.35 * V) if V < -40; otherwise 1 / (0.13 * (1 + exp((V + 10.66) / (-11.1))))}
  d(h)/dtime = alpha_h * (1 - h) - beta_h * h
Component fast_sodium_current_j_gate
  values: j = 0.990732
  alpha_j = {(-(127140 * exp(0.2444 * V) + 3.474e-05 * exp((-0.04391) * V))) * (V + 37.78) / (1 + exp(0.311 * (V + 79.23))) if V < -40; otherwise 0}
  beta_j = {0.1212 * exp((-0.01052) * V) / (1 + exp((-0.1378) * (V + 40.14))) if V < -40; otherwise 0.3 * exp((-2.535e-07) * V) / (1 + exp((-0.1) * (V + 32)))}
  d(j)/dtime = alpha_j * (1 - j) - beta_j * j
Component L_type_Ca_channel
  values: gamma_Nai = 0.75, gamma_Nao = 0.75, gamma_Ki = 0.75, gamma_Ko = 0.75, gamma_Cai = 1, gamma_Cao = 0.341, P_Ca = 0.00054 litre per farad millisecond, P_Na = 6.75e-07 litre per farad millisecond, P_K = 1.93e-07 litre per farad millisecond
  I_CaCa = P_Ca * 2^2 * V * F^2 / (R * T) * (gamma_Cai * Cai * exp(2 * V * F / (R * T)) - gamma_Cao * Cao) / (exp(2 * V * F / (R * T)) - 1)
  I_CaNa = P_Na * 1^2 * V * F^2 / (R * T) * (gamma_Nai * Nai * exp(1 * V * F / (R * T)) - gamma_Nao * Nao) / (exp(1 * V * F / (R * T)) - 1)
  I_CaK = P_K * 1^2 * V * F^2 / (R * T) * (gamma_Ki * Ki * exp(1 * V * F / (R * T)) - gamma_Ko * Ko) / (exp(1 * V * F / (R * T)) - 1)
  i_CaCa = d * f * f_Ca * I_CaCa
  i_CaNa = d * f * f_Ca * I_CaNa
  i_CaK = d * f * f_Ca * I_CaK
  i_Ca_L = i_CaCa + i_CaK + i_CaNa
Component L_type_Ca_channel_d_gate
  values: d = 5.90656e-06
  E0_d = V + 10
  d_infinity = 1 / (1 + exp((-E0_d) / 6.24))
  tau_d = 1 * d_infinity * (1 - exp((-E0_d) / 6.24)) / (0.035 * E0_d)
  alpha_d = d_infinity / tau_d
  beta_d = (1 - d_infinity) / tau_d
  d(d)/dtime = alpha_d * (1 - d) - beta_d * d
Component L_type_Ca_channel_f_gate
  values: f = 0.999391
  f_infinity = 1 / (1 + exp((V + 32) / 8)) + 0.6 / (1 + exp((50 - V) / 20))
  tau_f = 1 / (0.0197 * exp(-(0.0337 * (V + 10))^2) + 0.02)
  alpha_f = f_infinity / tau_f
  beta_f = (1 - f_infinity) / tau_f
  d(f)/dtime = alpha_f * (1 - f) - beta_f * f
Component L_type_Ca_channel_f_Ca_gate
  values: Km_Ca = 0.0006 millimolar
  f_Ca = 1 / (1 + Cai / Km_Ca)
Component T_type_Ca_channel
  values: g_CaT = 0.05 milliS per microF
  i_Ca_T = g_CaT * b * b * g * (V - E_Ca)
Component T_type_Ca_channel_b_gate
  values: b = 0.00137828
  b_inf = 1 / (1 + exp((-(V + 14)) / 10.8))
  tau_b = 3.7 + 6.1 / (1 + exp((V + 25) / 4.5))
  d(b)/dtime = (b_inf - b) / tau_b
Component T_type_Ca_channel_g_gate
  values: g = 0.988598
  g_inf = 1 / (1 + exp((V + 60) / 5.6))
  tau_g = {(-0.875) * V + 12 if V <= 0; otherwise 12}
  d(g)/dtime = (g_inf - g) / tau_g
Component rapid_delayed_rectifier_potassium_current
  values: G_Kr = 0.02614 milliS per microF
  g_Kr = G_Kr * sqrt(Ko / 5.4)
  Rect = 1 / (1 + exp((V + 9) / 22.4))
  i_Kr = g_Kr * xr * Rect * (V - E_K)
Component rapid_delayed_rectifier_potassium_current_xr_gate
  values: xr = 0.000207067
  xr_infinity = 1 / (1 + exp((-(V + 21.5)) / 7.5))
  tau_xr = 1 / (0.00138 * (V + 14.2) / (1 - exp((-0.123) * (V + 14.2))) + 0.00061 * (V + 38.9) / (exp(0.145 * (V + 38.9)) - 1))
  d(xr)/dtime = (xr_infinity - xr) / tau_xr
Component slow_delayed_rectifier_potassium_current
  values: G_Ks = 0.433 milliS per microF, PNaK = 0.01833
  E_Ks = R * T / F * ln((Ko + PNaK * Nao) / (Ki + PNaK * Nai))
  g_Ks = G_Ks * (1 + 0.6 / (1 + (3.8e-05 / Cai)^1.4))
  i_Ks = g_Ks * xs1 * xs2 * (V - E_Ks)
Component slow_delayed_rectifier_potassium_current_xs1_gate
  values: xs1 = 0.0071361
  xs1_infinity = 1 / (1 + exp((-(V - 1.5)) / 16.7))
  tau_xs1 = 1 / (7.19e-05 * (V + 30) / (1 - exp((-0.148) * (V + 30))) + 0.000131 * (V + 30) / (exp(0.0687 * (V + 30)) - 1))
  d(xs1)/dtime = (xs1_infinity - xs1) / tau_xs1
Component slow_delayed_rectifier_potassium_current_xs2_gate
  values: xs2 = 0.039519
  xs2_infinity = 1 / (1 + exp((-(V - 1.5)) / 16.7))
  tau_xs2 = 4 / (7.19e-05 * (V + 30) / (1 - exp((-0.148) * (V + 30))) + 0.000131 * (V + 30) / (exp(0.0687 * (V + 30)) - 1))
  d(xs2)/dtime = (xs2_infinity - xs2) / tau_xs2
Component ATP_sensitive_potassium_current
  values: i_K_ATP_on = 1, nATP = 0.24, nicholsarea = 5e-05, ATPi = 3 millimolar, hATP = 2, kATP = 0.00025 millimolar
  g_K_ATP = i_K_ATP_on * 0.000193 / nicholsarea
  pATP = 1 / (1 + (ATPi / kATP)^hATP)
  GKbaraATP = g_K_ATP * pATP * (Ko / 4)^nATP
  i_K_ATP = GKbaraATP * (V - E_K)
Component transient_outward_current
  g_to = 0 * 0.5
  rvdv = exp(V / 100)
  i_to = g_to * zdv^3 * ydv * rvdv * (V - E_K)
Component transient_outward_current_zdv_gate
  values: zdv = 0.0145378
  alpha_zdv = 10 * exp((V - 40) / 25) / (1 + exp((V - 40) / 25))
  beta_zdv = 10 * exp((-(V + 90)) / 25) / (1 + exp((-(V + 90)) / 25))
  tau_zdv = 1 / (alpha_zdv + beta_zdv)
  zdv_ss = alpha_zdv / (alpha_zdv + beta_zdv)
  d(zdv)/dtime = (zdv_ss - zdv) / tau_zdv
Component transient_outward_current_ydv_gate
  values: ydv = 0.999939
  alpha_ydv = 0.015 / (1 + exp((V + 60) / 5))
  beta_ydv = 0.1 * exp((V + 25) / 5) / (1 + exp((V + 25) / 5))
  tau_ydv = 1 / (alpha_ydv + beta_ydv)
  ydv_ss = alpha_ydv / (alpha_ydv + beta_ydv)
  d(ydv)/dtime = (ydv_ss - ydv) / tau_ydv
Component time_independent_potassium_current
  values: G_K1 = 0.75 milliS per microF
  g_K1 = G_K1 * sqrt(Ko / 5.4)
  E_K = R * T / F * ln(Ko / Ki)
  i_K1 = g_K1 * K1_infinity * (V - E_K)
Component time_independent_potassium_current_K1_gate
  alpha_K1 = 1.02 / (1 + exp(0.2385 * (V - E_K - 59.215)))
  beta_K1 = 1 * (0.49124 * exp(0.08032 * (V - E_K + 5.476)) + exp(0.06175 * (V - E_K - 594.31))) / (1 + exp((-0.5143) * (V - E_K + 4.753)))
  K1_infinity = alpha_K1 / (alpha_K1 + beta_K1)
Component plateau_potassium_current
  values: g_Kp = 0.00552 milliS per microF
  Kp = 1 / (1 + exp((7.488 - V) / 5.98))
  i_Kp = g_Kp * Kp * (V - E_K)
Component sodium_activated_potassium_current
  values: g_K_Na = 0.12848 milliS per microF, nKNa = 2.8, kdKNa = 66 millimolar
  pona = 0.85 / (1 + (kdKNa / Nai)^nKNa)
  pov = 0.8 - 0.65 / (1 + exp((V + 125) / 15))
  i_K_Na = g_K_Na * pona * pov * (V - E_K)
Component sarcolemmal_calcium_pump
  values: K_mpCa = 0.0005 millimolar, I_pCa = 1.15 microA per microF
  i_p_Ca = I_pCa * Cai / (K_mpCa + Cai)
Component sodium_background_current
  values: g_Nab = 0.004 milliS per microF
  i_Na_b = g_Nab * (V - E_Na)
Component calcium_background_current
  values: g_Cab = 0.003016 milliS per microF
  E_Ca = R * T / (2 * F) * ln(Cao / Cai)
  i_Ca_b = g_Cab * (V - E_Ca)
Component sodium_potassium_pump
  values: I_NaK = 2.25 microA per microF, K_mNai = 10 millimolar, K_mKo = 1.5 millimolar
  sigma = 1 / 7 * (exp(Nao / 67.3) - 1)
  f_NaK = 1 / (1 + 0.1245 * exp((-0.1) * V * F / (R * T)) + 0.0365 * sigma * exp((-V) * F / (R * T)))
  i_NaK = I_NaK * f_NaK / (1 + (K_mNai / Nai)^2) / (1 + K_mKo / Ko)
Component non_specific_calcium_activated_current
  values: K_m_ns_Ca = 0.0012 millimolar
  P_ns_Ca = 1.75e-07
  I_ns_Na = P_ns_Ca * 1^2 * V * F^2 / (R * T) * (gamma_Nai * Nai * exp(1 * V * F / (R * T)) - gamma_Nao * Nao) / (exp(1 * V * F / (R * T)) - 1)
  I_ns_K = P_ns_Ca * 1^2 * V * F^2 / (R * T) * (gamma_Ki * Ki * exp(1 * V * F / (R * T)) - gamma_Ko * Ko) / (exp(1 * V * F / (R * T)) - 1)
  i_ns_Na = I_ns_Na * 1 / (1 + (K_m_ns_Ca / Cai)^3)
  i_ns_K = I_ns_K * 1 / (1 + (K_m_ns_Ca / Cai)^3)
  i_ns_Ca = i_ns_Na + i_ns_K
Component Na_Ca_exchanger
  values: c1 = 0.00025 microA per microF, c2 = 0.0001, gamma = 0.15
  i_NaCa = c1 * exp((gamma - 1) * V * F / (R * T)) * (exp(V * F / (R * T)) * Nai^3 * Cao - Nao^3 * Cai) / (1 + c2 * exp((gamma - 1) * V * F / (R * T)) * (exp(V * F / (R * T)) * Nai^3 * Cao + Nao^3 * Cai))
Component calcium_dynamics
  values: tau_tr = 120 ms, CSQN_max = 10 millimolar, K_mCSQN = 0.8 millimolar, K_mup = 0.00092 millimolar, I_up = 0.00875 millimolar per ms, Ca_NSR_max = 15 millimolar, CaT = 0.0154471 millimolar, Cao = 1.8 millimolar, JSR = 8.29047 millimolar, NSR = 1.51676 millimolar, K_mTRPN = 0.0005 millimolar, K_mCMDN = 0.00238 millimolar, TRPN_max = 0.07 millimolar, CMDN_max = 0.05 millimolar
  bjsr = CSQN_max + K_mCSQN + -JSR
  cjsr = K_mCSQN * JSR
  Ca_JSR = (sqrt(bjsr^2 + 4 * cjsr) - bjsr) / 2
  bmyo = CMDN_max + TRPN_max + K_mCMDN + K_mTRPN + -CaT
  cmyo = K_mCMDN * K_mTRPN + TRPN_max * K_mCMDN + CMDN_max * K_mTRPN + (-CaT) * (K_mTRPN + K_mCMDN)
  dmyo = (-K_mTRPN) * K_mCMDN * CaT
  Cai = 2 / 3 * sqrt(bmyo^2 - 3 * cmyo) * cos(arccos((9 * bmyo * cmyo - (2 * bmyo^3 + 27 * dmyo)) / (2 * sqrt((bmyo^2 - 3 * cmyo)^3))) / 3) - bmyo / 3
  i_up = I_up * Cai / (Cai + K_mup)
  K_leak = I_up / Ca_NSR_max
  i_leak = K_leak * NSR
  i_tr = (NSR - Ca_JSR) / tau_tr
  d(JSR)/dtime = i_tr - i_rel
  d(NSR)/dtime = (-i_tr) * V_JSR / V_NSR - i_leak + i_up
  d(CaT)/dtime = (-1) * A_cap * (i_CaCa + i_Ca_T + i_p_Ca + i_Ca_b + (-2) * i_NaCa) / (2 * V_myo * F) + i_rel * V_JSR / V_myo + (i_leak - i_up) * V_NSR / V_myo
Component CICR_current
  values: kappa = 0.125 mM per millivolt ms, tau = 4.75 ms, K_relss = 1 millimolar, qn = 9, i_rel = -4.74565e-19 millimolar per ms
  alpha_rel = kappa * tau
  I_relss = i_CaCa * alpha_rel / (1 + (K_relss / Ca_JSR)^qn)
  tau_rel = tau / (1 + 0.0123 / Ca_JSR)
  d(i_rel)/dtime = (-(I_relss + i_rel)) / tau_rel
Component ionic_concentrations
  values: Nai = 10 millimolar, Nao = 140 millimolar, Ki = 144.473 millimolar, Ko = 5.4 millimolar
  d(Nai)/dtime = (-1) * (i_Na + i_CaNa + i_Na_b + i_ns_Na + i_NaCa * 3 + i_NaK * 3) * A_cap / (V_myo * F)
  d(Ki)/dtime = (-1) * (I_st + i_CaK + i_Kr + i_Ks + i_K1 + i_K_ATP + i_to + i_Kp + i_K_Na + i_ns_K + (-i_NaK) * 2) * A_cap / (V_myo * F)
Component geometry
  values: preplength = 0.1 mm, radius = 0.011 mm, A_cap = 0.0001534 cm2
  volume = pi * preplength * radius^2
  V_myo = 0.68 * volume
  V_JSR = 0.0048 * volume
  V_NSR = 0.0552 * volume